Twf1 (MGI:MGI:1100520)
Organism: Mus musculus
Type: Gene Ontology causal activity model

Annotated activities:
- Twf1 has protein-containing complex binding; input PR:000035900; input PR:000035900 [physical interaction: PMID 11604420]